TAF4 (TAF4 RNA polymerase II, TATA box binding protein (TBP)-associated factor, 135kDa)
Signalling relations curated in SPIKE. Organism: Homo sapiens.

- Member of: TAFs (family)
- Interacts with: TAF12 (Y2H) [PMID 17145710]; HTT (IP) [PMID 11988536, 16713569]